Organism: Saccharomyces cerevisiae S288C
Source: Gene Ontology annotations (SGD)

Targets (2):
- YPT7 (S000004460), Rab family GTPase YPT7: target of guanyl-nucleotide exchange factor activity, direct assay, PMID 20797862; target of guanyl-nucleotide exchange factor activity, direct assay, PMID 24413168
- YPT7 (P32939), Rab family GTPase YPT7: target of guanyl-nucleotide exchange factor activity, direct assay, PMID 37463208

Protein: MON1
Regulator gene: S000003092, guanine nucleotide exchange factor MON1
